MNXR139056: 10-formyltetrahydrofolate:L-glutamate ligase (ADP-forming)

Reaction: (6R)-10-formyltetrahydrofolate (MNXM1102376) + 2 H(+) (MNXM1) + ATP (MNXM3) + L-glutamate (MNXM741173) = (6R)-10-Formyltetrahydropteroyldiglutamate (MNXM33047) + ADP (MNXM40333) + phosphate (MNXM9)
Mass and charge balanced.
Compounds:
- (6R)-10-formyltetrahydrofolate (MNXM1102376; chebi:195366), C20H21N7O7, charge -2, SMILES NC1=NC2=C(N[C@@H](CN(C=O)C3=CC=C(C(=O)N[C@@H](CCC(=O)[O-])C(=O)[O-])C=C3)CN2)C(=O)N1
- H(+) (MNXM1; mnx:PROTON), H, charge 1, SMILES [H+]
- ATP (MNXM3; chebi:30616), C10H12N5O13P3, charge -4, SMILES NC1=NC=NC2=C1N=CN2[C@@H]1O[C@H](COP(=O)([O-])OP(=O)([O-])OP(=O)([O-])[O-])[C@@H](O)[C@H]1O
- L-glutamate (MNXM741173; chebi:29985), C5H8NO4, charge -1, SMILES [NH3+][C@@H](CCC(=O)[O-])C(=O)[O-]
- (6R)-10-Formyltetrahydropteroyldiglutamate (MNXM33047; keggC:C05928), C25H30N8O10, charge 0, SMILES NC1=NC2=C(N[C@@H](CN(C=O)C3=CC=C(C(=O)N[C@@H](CCC(=O)N[C@@H](CCC(=O)O)C(=O)O)C(=O)O)C=C3)CN2)C(=O)N1
- ADP (MNXM40333; chebi:456216), C10H12N5O10P2, charge -3, SMILES NC1=NC=NC2=C1N=CN2[C@@H]1O[C@H](COP(=O)([O-])OP(=O)([O-])[O-])[C@@H](O)[C@H]1O
- phosphate (MNXM9; chebi:43474), HO4P, charge -2, SMILES [H]OP(=O)([O-])[O-]
EC numbers: 6.3.2.12 (dihydrofolate synthase); 6.3.2.17 (tetrahydrofolate synthase)

The same reaction in each source database:
- KEGG R01654 (10-formyltetrahydrofolate:L-glutamate ligase (ADP-forming)): ATP + 10-Formyltetrahydrofolate + L-Glutamate <=> ADP + Orthophosphate + (6R)-10-Formyltetrahydropteroyldiglutamate
- ModelSEED rxn01210 (10-Formyltetrahydrofolate:L-glutamate ligase (ADP-forming); R01654): ATP + L-Glutamate + 10-Formyltetrahydrofolate = ADP + Phosphate + H+ + 10-Formyl-THF-L-glutamate
- ModelSEED rxn34758 (10-Formyltetrahydrofolate:L-glutamate ligase (ADP-forming); R_10FTHFGLULLm): ATP + L-Glutamate + 10-Formyltetrahydrofolate = ADP + Phosphate + H+ + 10-Formyl-THF-L-glutamate
